MNXR146934: L-lysine:pyruvate aminotransferase

Reaction: L-alanine (MNXM1105732) + (S)-2-amino-6-oxohexanoate (MNXM1364547) = L-lysine (MNXM1364268) + pyruvate (MNXM23)
Mass and charge balanced.
Compounds:
- L-alanine (MNXM1105732; chebi:57972), C3H7NO2, charge 0, SMILES C[C@H]([NH3+])C(=O)[O-]
- (S)-2-amino-6-oxohexanoate (MNXM1364547; chebi:58321), C6H11NO3, charge 0, SMILES [NH3+][C@@H](CCCC=O)C(=O)[O-]
- L-lysine (MNXM1364268; chebi:32551), C6H15N2O2, charge 1, SMILES [NH3+]CCCC[C@H]([NH3+])C(=O)[O-]
- pyruvate (MNXM23; chebi:15361), C3H3O3, charge -1, SMILES CC(=O)C(=O)[O-]
EC numbers: 2.6.1.71 (lysine--pyruvate 6-transaminase)

The same reaction in each source database:
- KEGG R00453 (L-lysine:pyruvate aminotransferase): L-Lysine + Pyruvate <=> L-2-Aminoadipate 6-semialdehyde + L-Alanine
- MetaCyc LYSINE--PYRUVATE-6-AMINOTRANSFERASE-RXN: pyruvate + L-lysine <=> L-alanine + (S)-2-amino-6-oxohexanoate
- Rhea 19393: L-lysine + pyruvate = (S)-2-amino-6-oxohexanoate + L-alanine
- ModelSEED rxn00315 (L-Lysine:pyruvate aminotransferase; L-lysine:pyruvate aminotransferase; Lys-AT; R00453; lysine-pyruvate 6-transaminase; lysine-pyruvate aminotransferase): Pyruvate + L-Lysine = L-Alanine + 2-Aminoadipate 6-semialdehyde
- ModelSEED rxn39267 (L-Lysine:pyruvate aminotransferase): Pyruvate + L-Lysine = L-Alanine + Allysine
